Organism: Homo sapiens
Category: Metabolite Pathway / Metabolic

## Summary
Oxyphenisatin acetate is a drug that is not metabolized by the human body as determined by current research and biotransformer analysis. Oxyphenisatin acetate passes through the liver and is then excreted from the body mainly through the kidney.

## Proteins
Solute carrier organic anion transporter family member 1B1 (SLCO1B1, Q9Y6L6)

## Compounds and other labels in the diagram
Liver

## References
PMID 29126136, PMID 10358072, PMID 10601278, PMID 10644574

Pathway: Oxyphenisatin acetate Drug Metabolism (SMP0130811)